Organism: Homo sapiens
Source: OmniPath curated transcription factor targets

Targets, with the resources that list them (153):
- ABL1: ENCODE-proximal
- AIF1L: ENCODE-proximal
- ANKRD30BL: ENCODE-proximal
- APOM (apolipoprotein M): ENCODE-proximal
- ARHGEF10L: ENCODE-distal
- ARVCF: ENCODE-proximal
- ATXN7L2: ENCODE-proximal
- BAZ2A: ENCODE-proximal
- BCR: DoRothEA, ENCODE-proximal, ReMap
- BPIFB2: ENCODE-distal
- C11orf68: ENCODE-proximal
- C6orf47: ENCODE-proximal
- CAPNS1 (calpain small subunit 1): ENCODE-proximal
- CCDC116: ENCODE-proximal
- CDC45: ENCODE-proximal
- CLCN6: ENCODE-proximal
- CLIC1: ENCODE-proximal
- CLU: CollecTRI, DoRothEA, DoRothEA-A, ExTRI, HTRI, HTRIdb, NTNU.Curated, TRRUST; PMID 10406964
- COL6A1: ENCODE-distal
- COMT: ENCODE-proximal
- CRKL: ENCODE-proximal
- CROCCP2: ENCODE-proximal
- CSNK2B: ENCODE-proximal
- CSRNP1: ENCODE-proximal
- CTSH: ENCODE-distal
- CYB561D1: ENCODE-proximal
- DDAH2 (DDAH family member 2, ADMA-independent): ENCODE-proximal
- DGCR8: ENCODE-proximal
- DRAP1 (DR1 associated protein 1): ENCODE-proximal
- EBI3: ENCODE-distal
- ECD: ENCODE-distal
- ECE1: DoRothEA, ENCODE-distal, ReMap
- EDN1: ENCODE-distal
- ELOVL2: ENCODE-distal
- EML4: ENCODE-distal
- EMP3: ENCODE-proximal
- ENO1: ENCODE-proximal
- EPB41 (erythrocyte membrane protein band 4.1): ENCODE-proximal
- ETFB: ENCODE-distal
- ETV4: ENCODE-distal
- EZH2: CollecTRI, DoRothEA, TRRUST; PMID 23116973
- FABP3: ENCODE-distal
- FAM78A (family with sequence similarity 78 member A): ENCODE-proximal
- FGL1: ENCODE-distal
- FIBCD1 (fibrinogen C domain containing 1): ENCODE-proximal
- FTCD: ENCODE-distal
- FUT6: ENCODE-distal
- GCLC: CollecTRI, DoRothEA, DoRothEA-A, ExTRI, GEREDB, HTRI, HTRIdb, TRRUST; PMID 11912197, 15988009, 16054171
- GGTLC2: ENCODE-distal
- GJA4: ENCODE-distal
- GLTPD2: ENCODE-distal
- GNAZ: ENCODE-proximal
- GNB1L: ENCODE-proximal
- GP1BB: ENCODE-proximal
- GPANK1 (G-patch domain and ankyrin repeats 1): ENCODE-proximal
- HIRA: ENCODE-proximal
- HK1: ENCODE-proximal
- HMGA1 (high mobility group AT-hook 1): ENCODE-proximal
- IL1RN: ENCODE-distal
- INSIG1: ENCODE-proximal
- INSIG2 (insulin induced gene 2): ENCODE-distal
- ISM2 (isthmin 2): ENCODE-distal
- ITGAV: CollecTRI, DoRothEA, TRRUST; PMID 23319049
- ITGB3: CollecTRI, DoRothEA, KEGG, TRRUST; PMID 23319049
- ITIH2: ENCODE-distal
- ITPR1: DoRothEA, ENCODE-distal, ReMap
- ITPRID2: ENCODE-distal
- IVL: CollecTRI, DoRothEA, DoRothEA-A, ExTRI, GEREDB, HTRI, HTRIdb, JASPAR, NTNU.Curated, TRRUST; PMID 10816578, 11254751, 15790882, 17205062, 17882273, 7759510
- JUP: ENCODE-distal
- KCTD20: ENCODE-proximal
- KLF1: ENCODE-distal
- KLHL22: ENCODE-proximal
- KRT17: ENCODE-distal
- LAMC3: ENCODE-proximal
- LEF1: KEGG
- LGR5: ENCODE-distal
- LMNA: ARACNe-GTEx, DoRothEA, ENCODE-proximal, HOCOMOCO, ReMap
- LYL1: ENCODE-proximal
- LYZ: ENCODE-distal
- LZTR1: ENCODE-proximal
- MAPK1: ENCODE-proximal
- MED15: ENCODE-proximal
- MMP1: ARACNe-GTEx, CollecTRI, DoRothEA, ExTRI, NTNU.Curated, TFe, TRRUST; PMID 10913304, 14519134, 18802113, 21640141, 22437631, 25339983
- MMP12: CollecTRI, DoRothEA, HTRI, HTRIdb; PMID 12622720
- MOGAT2: ENCODE-distal
- MRPL40: ENCODE-proximal
- MSH5: ENCODE-proximal
- MTHFR: ENCODE-proximal
- NBPF1: ENCODE-proximal
- NEK2: ENCODE-proximal
- NEU1: ENCODE-proximal
- NOP53 (NOP53 ribosome biogenesis factor): ENCODE-distal
- NR0B2: ENCODE-distal
- NUP214: ENCODE-proximal
- ODAD1 (outer dynein arm docking complex subunit 1): ENCODE-proximal
- OPA1 (OPA1 mitochondrial dynamin like GTPase): ENCODE-distal
- P2RX6: ENCODE-proximal
- PDE4DIP: ENCODE-proximal
- PHF19 (PHD finger protein 19): ENCODE-proximal
- PI4KA: ENCODE-proximal
- PLAUR (plasminogen activator, urokinase receptor): ARACNe-GTEx, CollecTRI, DoRothEA, DoRothEA-A, ExTRI, HTRI, HTRIdb, NTNU.Curated, PAZAR, TRRUST; PMID 10471035, 11234878, 16893520, 17510314, 8798512
- PMF1: ENCODE-proximal
- PPIL2: ENCODE-proximal
- PPM1F: ENCODE-proximal
- PRAME: ENCODE-proximal
- PRMT1: ENCODE-distal
- PRR15L: ENCODE-distal
- PTPN7: ENCODE-distal
- PXK: ENCODE-proximal
- PXT1: ENCODE-proximal
- QRFP: ENCODE-proximal
- RAB36: ENCODE-proximal
- RANBP1: ENCODE-proximal
- RCC1: DoRothEA, ENCODE-proximal, ReMap
- RHBG: ENCODE-distal
- RSPH14: ENCODE-proximal
- RTL10: ENCODE-proximal
- SDF2L1: ENCODE-proximal
- SEPTIN5: ENCODE-proximal
- SERPIND1: ENCODE-proximal
- SFTPD: CollecTRI, DoRothEA, TRRUST; PMID 10915785
- SH3BGRL3: ENCODE-proximal
- SLC25A1: ENCODE-proximal
- SLC39A5: ENCODE-distal
- SLC40A1 (solute carrier family 40 member 1): ENCODE-distal
- SNAP29: ENCODE-proximal
- SULT1A4: ENCODE-distal
- SULT2A1: ENCODE-distal
- TANGO2: ENCODE-proximal
- THAP7: ENCODE-proximal
- TM4SF5: ENCODE-distal
- TMEM37: ENCODE-distal
- TNFAIP3: ENCODE-proximal
- TOP3B: ENCODE-proximal
- TRMT2A: ENCODE-proximal
- TSEN54: ENCODE-proximal
- TTR: ENCODE-distal
- TXNRD2: ENCODE-proximal
- UBC: DoRothEA, ENCODE-proximal, ReMap
- UBE2H: DoRothEA, ENCODE-proximal, ReMap
- UBE2L3: ENCODE-proximal
- UFD1: ENCODE-proximal
- VIP (vasoactive intestinal peptide): PAZAR; PMID 10464293
- WASH2P: ENCODE-proximal
- WWC2: ENCODE-distal
- YDJC: ENCODE-proximal
- YPEL1: ENCODE-proximal
- ZNF280A: ENCODE-proximal
- ZNF280B: ENCODE-proximal
- ZNF595: ENCODE-proximal
- ZNF646: ENCODE-proximal
- ZNF668: ENCODE-proximal
- ZNF718: ENCODE-proximal

Transcription factor: FOSL1 (FOS like 1, AP-1 transcription factor subunit)
